Reaction: NADH + 2-C-methyl-D-erythritol 2,4-cyclic diphosphate = (2E)-4-hydroxy-3-methylbut-2-enyl diphosphate + NAD(+) + H2O
Mass and charge balanced.
Compounds:
- NADH (MNXM10; chebi:57945), C21H27N7O14P2, charge -2, SMILES NC(=O)C1=CN([C@@H]2O[C@H](COP(=O)([O-])OP(=O)([O-])OC[C@H]3O[C@@H](N4C=NC5=C4N=CN=C5N)[C@H](O)[C@@H]3O)[C@@H](O)[C@H]2O)C=CC1
- 2-C-methyl-D-erythritol 2,4-cyclic diphosphate (MNXM1168; chebi:58483), C5H10O9P2, charge -2, SMILES C[C@@]1(CO)OP(=O)([O-])OP(=O)([O-])OC[C@H]1O
- (2E)-4-hydroxy-3-methylbut-2-enyl diphosphate (MNXM1370498; chebi:128753), C5H9O8P2, charge -3, SMILES C/C(=C\COP(=O)([O-])OP(=O)([O-])[O-])CO
- NAD(+) (MNXM8; chebi:57540), C21H26N7O14P2, charge -1, SMILES NC(=O)C1=CC=C[N+]([C@@H]2O[C@H](COP(=O)([O-])OP(=O)([O-])OC[C@H]3O[C@@H](N4C=NC5=C4N=CN=C5N)[C@H](O)[C@@H]3O)[C@@H](O)[C@H]2O)=C1
- H2O (WATER; mnx:WATER), H2O, charge 0, SMILES [H]O[H]

The same reaction in each source database:
- ModelSEED: NADH + H+ + 2-C-methyl-D-erythritol2-4-cyclodiphosphate = H2O + NAD + 1-Hydroxy-2-methyl-2-butenyl 4-diphosphate

Names: 2C-methyl-D-erythritol 2,4 cyclodiphosphate dehydratase; MECDPDH; MECDPDH2

Source identifiers: ModelSEED rxn05293
MetaNetX MNXR195505
